EC 2.3.1.3: glucosamine N-acetyltransferase (BRENDA)
Reaction: acetyl-CoA + D-glucosamine = CoA + N-acetyl-D-glucosamine
Class: Transferases > Acyltransferases > Transferring groups other than aminoacyl groups
Synonyms: acetyltransferase, glucosamine, GCN5-related glucosamine N-acetyltransferase, glucosamine acetylase, NAG
KEGG pathways: Amino sugar and nucleotide sugar metabolism

Protein:
- Pigeon, Avena sativa, Rhizomucor miehei, Clostridium acetobutylicum [Chou 1957, Piro 1994, Qin 2015, Dopkins 2016]

Natural substrates and products:
- acetyl-CoA + D-glucosamine -> CoA + N-acetyl-D-glucosamine; Rhizomucor miehei [Qin 2015]
- acetyl-CoA + D-glucosamine -> CoA + N-acetyl-D-glucosamine (the first enzyme in the metabolism of D-glucosamine); Avena sativa [Piro 1994]

Substrates and products:
- GlmA follows an ordered mechanism with acetyl CoA binding first followed by glucosamine. The product N-acetylglucosamine is then released prior to CoA; Clostridium acetobutylicum [Dopkins 2016]
- acetyl-CoA + chitobiose -> CoA + N,N'-diacetylchitobiose + N-acetyl-D-glucosamine (77.5% activity compared to D-glucosamine); Rhizomucor miehei [Qin 2015]
- acetyl-CoA + chitopentaose -> ? (4.7% activity compared to D-glucosamine); Rhizomucor miehei [Qin 2015]
- acetyl-CoA + chitotetraose -> ? (9.3% activity compared to D-glucosamine); Rhizomucor miehei [Qin 2015]
- acetyl-CoA + chitotriose -> ? (12% activity compared to D-glucosamine); Rhizomucor miehei [Qin 2015]
- acetyl-CoA + D-glucosamine -> CoA + N-acetyl-D-glucosamine; Pigeon, Avena sativa, Clostridium acetobutylicum [Chou 1957, Piro 1994, Dopkins 2016]
- acetyl-CoA + D-glucosamine -> CoA + N-acetyl-D-glucosamine (100% activity); Rhizomucor miehei [Qin 2015]
- acetyl-CoA + galactosamine -> CoA + N-acetyl-D-galactosamine; Pigeon [Chou 1957]

Inhibitors (-):
- not: Mg2+, Mn2+, Ca2+, mono-, di and tri-phosphates of uridine, cytosine and tymidine; Avena sativa [Piro 1994]
- ADP; Avena sativa [Piro 1994]
- AMP; Avena sativa [Piro 1994]
- ATP; Avena sativa [Piro 1994]
- Co2+; Avena sativa [Piro 1994]
- Cu2+; Avena sativa [Piro 1994]
- EDTA (1 mM EDTA inhibits enzyme by 20%); Avena sativa [Piro 1994]
- Fe2+; Avena sativa [Piro 1994]
- Fe3+; Avena sativa [Piro 1994]
- GDP; Avena sativa [Piro 1994]
- GMP; Avena sativa [Piro 1994]
- GTP; Avena sativa [Piro 1994]
- Zn2+; Avena sativa [Piro 1994]

KM:
- 0.012 mM for acetyl-CoA (pH 7.3, 25°C); Clostridium acetobutylicum [Dopkins 2016]
- 0.21 mM for D-glucosamine (pH 7.3, 25°C); Clostridium acetobutylicum [Dopkins 2016]
- 0.24 mM for D-glucosamine (membrane-bound enzyme); Avena sativa [Piro 1994]
- 0.26 mM for D-glucosamine (CHAPS-solubilized enzyme); Avena sativa [Piro 1994]

kcat:
- 2.5 s-1 for acetyl-CoA (pH 7.3, 25°C); Clostridium acetobutylicum [Dopkins 2016]

kcat/KM:
- 12 mM-1 s-1 for D-glucosamine (pH 7.3, 25°C); Clostridium acetobutylicum [Dopkins 2016]
- 210 mM-1 s-1 for acetyl-CoA (pH 7.3, 25°C); Clostridium acetobutylicum [Dopkins 2016]

Localisation:
- membrane; Avena sativa [Piro 1994]

Source tissue:
- liver; Pigeon [Chou 1957]

Variants:
- D287N (residue is important for substrate binding but has no critical roles as acid/base catalysts); Clostridium acetobutylicum [Dopkins 2016]
- H842A (inactive); Rhizomucor miehei [Qin 2015]
- Y297F (residue is important for substrate binding but has no critical roles as acid/base catalysts); Clostridium acetobutylicum [Dopkins 2016]

Subunits:
- dimer; Rhizomucor miehei [Qin 2015]

Molecular weight:
- 230000 Da (gel filtration); Rhizomucor miehei [Qin 2015]

Organic solvents:
- CHAPS and digitonin solubilize 50% of enzyme activity; Avena sativa [Piro 1994]

Crystal structure:
- sitting drop vapor diffusion method, using 1.3-1.6 M (NH4)2SO4, 0.1 M Bis-Tris pH (5.56.5) at 20°C; Rhizomucor miehei [Qin 2015]
- structures of crystals obtained at pH 5 and pH 8 and in complex with either substrate or product; Clostridium acetobutylicum [Dopkins 2016]

Cloning:
- expressed in Escherichia coli BL21-Gold (DE3) cells; Rhizomucor miehei [Qin 2015]

Purification:
- HisTrap column chromatography and Superdex 200 gel filtration; Rhizomucor miehei [Qin 2015]

Names used:
- GCN5-related glucosamine N-acetyltransferase; Rhizomucor miehei [Qin 2015]
- NAG; Rhizomucor miehei [Qin 2015]

References:
[Chou 1957] Chou, T.C.; Soodak, M. The acetylation of D-glucosamine by pigeon liver extracts (1957), J. Biol. Chem., 196, 105-109.
[Piro 1994] Piro, G.; Buffo, M.; Dalessandro, G. Membrane-bound glucosamine acetyltransferase in coleoptile segments of Avena sativa (1994), Physiol. Plant., 90, 181-186.
[Qin 2015] Qin, Z.; Xiao, Y.; Yang, X.; Mesters, J.R.; Yang, S.; Jiang, Z. A unique GCN5-related glucosamine N-acetyltransferase region exist in the fungal multi-domain glycoside hydrolase family 3 beta-N-acetylglucosaminidase (2015), Sci. Rep., 5, 18292.
[Dopkins 2016] Dopkins, B.; Tipton, P.; Thoden, J.; Holden, H. Structural studies on a glucosamine/glucosaminide N-acetyltransferase (2016), Biochemistry, 55, 4495-4508 .